A KEGG ortholog group

## Functional classification
KEGG Orthology (KO) > Brite Hierarchies > Protein families: genetic information processing > Transcription factors
Transcription factors > Prokaryotic type > Helix-turn-helix > Other families

Name of this ortholog: carbohydrate diacid regulator
KEGG ortholog K02647
Symbol: cdaR

## Genes in model organisms
Escherichia coli K-12 MG1655: cdaR
Bacillus subtilis subsp. subtilis 168: ysfB
Pseudomonas aeruginosa PAO1: PA1050

## Cross-references
COG: COG3835
